Organism: Dehalococcoides mccartyi (strain ATCC BAA-2100 / JCM 16839 / KCTC 5957 / BAV1)

Sub-pathway: L-seryl-tRNA(Sec) from L-serine and tRNA(Sec)
Step 1 of 1: Serine--tRNA ligase, gene serS (DehaBAV1_0550), UniProt A5FRN4, EC 6.1.1.11
  tRNA(Ser) + L-serine + ATP = L-seryl-tRNA(Ser) + AMP + diphosphate + H(+) [RHEA:12292]
  tRNA(Sec) + L-serine + ATP = L-seryl-tRNA(Sec) + AMP + diphosphate + H(+) [RHEA:42580]
  Location: Cytoplasm
  Function: Catalyzes the attachment of serine to tRNA(Ser). Is also able to aminoacylate tRNA(Sec) with serine, to form the misacylated tRNA L-seryl-tRNA(Sec), which will be further converted into selenocysteinyl-tRNA(Sec).
  Evidence for the pathway: by sequence model

Pathway: selenocysteinyl-tRNA(Sec) biosynthesis (aminoacyl-trna biosynthesis) in Dehalococcoides mccartyi (strain ATCC BAA-2100 / JCM 16839 / KCTC 5957 / BAV1).
